Organism: Arabidopsis thaliana
Source: PlantGSEA

Genes (141):
- NAP (NAC-like, activated by AP3/PI)
- AT5G59540 (2-oxoglutarate (2OG) and Fe(II)-dependent oxygenase superfamily protein)
- CRR6 (chlororespiratory reduction 6)
- FBL17 (RNI-like superfamily protein)
- SKP2A (F-box/RNI-like superfamily protein)
- SPA2 (SPA1-related 2)
- GR (glutathione reductase)
- BSM (Mitochondrial transcription termination factor family protein)
- AT5G19850 (alpha/beta-Hydrolases superfamily protein)
- AT5G43210 (Excinuclease ABC, C subunit, N-terminal)
- PHT4;5 (phosphate transporter 4;5)
- NFU3 (NFU domain protein 3)
- COR27 (cold regulated protein 27)
- AT3G26730 (RING/U-box superfamily protein)
- AT3G14280 (LL-diaminopimelate aminotransferase)
- AT3G04590 (AT hook motif DNA-binding family protein)
- AT5G23920 (uncharacterized protein)
- AT3G08620 (RNA-binding KH domain-containing protein)
- EBF2 (EIN3-binding F box protein 2)
- NAC6 (NAC domain containing protein 6)
- BETA-OHASE 1 (beta-hydroxylase 1)
- UBC6 (ubiquitin-conjugating enzyme 6)
- AT5G57340 (ras guanine nucleotide exchange factor Q-like protein)
- AT3G54500 (agglutinin-like protein)
- AT4G02715 (flocculation FLO11-like protein)
- MRL1 (Pentatricopeptide repeat (PPR) superfamily protein)
- ABF3 (abscisic acid responsive elements-binding factor 3)
- AT1G52855 (uncharacterized protein)
- RD20 (Caleosin-related family protein)
- HB-12 (homeobox 12)
- AT1G09480 (NAD(P)-binding Rossmann-fold superfamily protein)
- UMAMIT45 (nodulin MtN21 /EamA-like transporter family protein)
- AT5G03230 (senescence regulator (Protein of unknown function, DUF584))
- AT4G38060 (uncharacterized protein)
- UPL4 (ubiquitin-protein ligase 4)
- EX1 (UvrB/UvrC domain protein (DUF3506))
- UMAMIT44 (nodulin MtN21 /EamA-like transporter family protein)
- HB-7
- PAP17 (purple acid phosphatase 17)
- AT1G21920 (Histone H3 K4-specific methyltransferase SET7/9 family protein)
- FDH (formate dehydrogenase)
- AT3G53980 (Bifunctional inhibitor/lipid-transfer protein/seed storage 2S albumin superfamily protein)
- AT4G33080 (AGC (cAMP-dependent, cGMP-dependent and protein kinase C) kinase family protein)
- MYB3 (myb domain protein 3)
- AT2G36320 (A20/AN1-like zinc finger family protein)
- DJ1C (Class I glutamine amidotransferase-like superfamily protein)
- PUP10 (purine permease 10)
- PTP1 (protein tyrosine phosphatase 1)
- AT5G25360 (uncharacterized protein)
- RTFL8 (ROTUNDIFOLIA like 8)
- AT5G47610 (RING/U-box superfamily protein)
- AT3G04350 (vacuolar sorting-associated protein (DUF946))
- AT4G02210 (Myb/SANT-like DNA-binding domain protein)
- ACBP2 (acyl-CoA binding protein 2)
- AT4G33150 (lysine-ketoglutarate reductase/saccharopine dehydrogenase bifunctional enzyme)
- AT1G15350 (DUF4050 family protein)
- AT1G69800 (Cystathionine beta-synthase (CBS) protein)
- AT5G24320 (Transducin/WD40 repeat-like superfamily protein)
- AT5G02830 (Tetratricopeptide repeat (TPR)-like superfamily protein)
- AT1G64050 (uncharacterized protein)
- AT3G19800 (E3 ubiquitin-protein ligase, putative (DUF177))
- UBC32 (ubiquitin-conjugating enzyme 32)
- MYB59 (myb domain protein 59)
- CSLB03 (cellulose synthase-like B3)
- ABF2 (abscisic acid responsive elements-binding factor 2)
- AT4G19420 (Pectinacetylesterase family protein)
- CSLB04 (cellulose synthase-like B4)
- CIPK5 (CBL-interacting protein kinase 5)
- AT4G32250 (Protein kinase superfamily protein)
- SIS (E3 ubiquitin-protein ligase RLIM-like protein)
- TAT7 (Tyrosine transaminase family protein)
- AT3G24200 (FAD/NAD(P)-binding oxidoreductase family protein)
- PTAC2 (plastid transcriptionally active 2)
- AT1G21000 (PLATZ transcription factor family protein)
- SHL1 (PHD finger family protein / bromo-adjacent homology (BAH) domain-containing protein)
- AT5G16610 (uncharacterized protein)
- CNGC4 (cyclic nucleotide-gated cation channel 4)
- AT5G59530 (2-oxoglutarate (2OG) and Fe(II)-dependent oxygenase superfamily protein)
- AT3G05935 (uncharacterized protein)
- CDF2 (cycling DOF factor 2)
- CYP706A5 (cytochrome P450, family 706, subfamily A, polypeptide 5)
- AT1G79520 (Cation efflux family protein)
- UBQ12 (ubiquitin 12)
- AT2G41250 (Haloacid dehalogenase-like hydrolase (HAD) superfamily protein)
- PIF3 (phytochrome interacting factor 3)
- FBH4 (basic helix-loop-helix (bHLH) DNA-binding superfamily protein)
- AT5G01880 (RING/U-box superfamily protein)
- LHY (Homeodomain-like superfamily protein)
- APEM9 (3-phosphoinositide-dependent protein kinase-1)
- CLT3 (CRT (chloroquine-resistance transporter)-like transporter 3)
- RBP45B (RNA-binding (RRM/RBD/RNP motifs) family protein)
- ERS2 (ethylene response sensor 2)
- AIRP2 (RING/U-box superfamily protein)
- GID1C (alpha/beta-Hydrolases superfamily protein)
- EXPA11 (expansin 11)
- NAC3 (NAC domain containing protein 3)
- CXE5 (carboxyesterase 5)
- MEE40 (Pentatricopeptide repeat (PPR) superfamily protein)
- AT3G58670 (2-aminoethanethiol dioxygenase, putative (DUF1637))
- AT1G66130 (NAD(P)-binding Rossmann-fold superfamily protein)
- RD26 (NAC (No Apical Meristem) domain transcriptional regulator superfamily protein)
- HCF152 (Tetratricopeptide repeat (TPR)-like superfamily protein)
- CM1 (chorismate mutase 1)
- AT5G65990 (Transmembrane amino acid transporter family protein)
- UGT74F2 (UDP-glucosyltransferase 74F2)
- SWEET11 (Nodulin MtN3 family protein)
- AT4G17840 (CAAX protease self-immunity protein)
- AT2G16890 (UDP-Glycosyltransferase superfamily protein)
- AT5G55970 (RING/U-box superfamily protein)
- Toc90 (Avirulence induced gene (AIG1) family protein)
- AT1G09500 (NAD(P)-binding Rossmann-fold superfamily protein)
- JAZ11 (jasmonate-zim-domain protein 11)
- AT2G41190 (Transmembrane amino acid transporter family protein)
- STH (salt tolerance homologue)
- MES10 (methylesterase)
- AT5G36160 (Tyrosine transaminase family protein)
- AT5G24870 (RING/U-box superfamily protein)
- AT3G01060 (lysine-tRNA ligase)
- AT1G23390 (Kelch repeat-containing F-box family protein)
- AT3G56080 (S-adenosyl-L-methionine-dependent methyltransferases superfamily protein)
- AT1G27480 (alpha/beta-Hydrolases superfamily protein)
- UMAMIT33 (nodulin MtN21 /EamA-like transporter family protein)
- SR1 (serine/threonine protein kinase 1)
- BAM1
- PDS1 (4-hydroxyphenylpyruvate dioxygenase)
- LOG8 (Putative lysine decarboxylase family protein)
- AT1G74910 (ADP-glucose pyrophosphorylase family protein)
- AT1G16320 (plant/protein (DUF2358))
- YSL6 (YELLOW STRIPE like 6)
- AT2G21560 (nucleolar-like protein)
- NAC089 (NAC domain containing protein 89)
- AT5G02710 (zinc/iron-chelating domain protein)
- AKR4C8 (NAD(P)-linked oxidoreductase superfamily protein)
- AT4G32900 (Peptidyl-tRNA hydrolase II (PTH2) family protein)
- AT5G50230 (Transducin/WD40 repeat-like superfamily protein)
- AT3G07870 (F-box and associated interaction domains-containing protein)
- AT1G45230 (DCL protein (DUF3223))
- PLC8 (phosphatidylinositol-speciwc phospholipase C8)
- HAB2 (homology to ABI2)
- AT3G23880 (F-box and associated interaction domains-containing protein)
- AT3G10810 (zinc finger (C3HC4-type RING finger) family protein)

SOM3-up (TableS4 PubmedID:18545680)

Gene list: ROMERO_SOM3_UP
Viruses adapt to their hosts by evading defense mechanisms and taking over cellular metabolism for their own benefit. Alterations in cell metabolism as well as side-effects of antiviral responses contribute to symptoms development and virulence. Sometimes, a virus may spill over from its usual host species into a novel one, where usually will fail to successfully infect and further transmit to new host. However, in some cases, the virus transmits and persists after fixing beneficial mutations that allow for a better exploitation of the new host. This situation would represent a case for a new emerging virus. Here we report results from an evolution experiment in which a plant virus was allowed to infect and evolve on a na?ve host. After 17 serial passages, the viral genome has accumulated only five changes, three of which were non-synonymous. An amino acid substitution in the viral VPg protein was responsible for the appearance of symptoms, whereas one substitution in the viral P3 protein the epistatically contributed to exacerbate severity. DNA microarray analyses show that the evolved and ancestral viruses affect the global patterns of host gene expression in radically different ways. A major difference is that genes involved in stress and pathogen response are not activated upon infection with the evolved virus, suggesting that selection has favored viral strategies to escape from host defenses
Authors: Liming Lai and Xijin Ge
Collection: Literature
